Reaction: Methyl alpha-D-galacto-hexodialdopyranoside (MNXM168338) + H2O2 (MNXM732620) = methyl alpha-D-galactoside (MNXM61740) + O2 (MNXM735438)
Mass and charge balanced.
Compounds:
- Methyl alpha-D-galacto-hexodialdopyranoside (MNXM168338; sabiorkM:28447), C7H12O6, charge 0, SMILES CO[C@H]1O[C@H](C=O)[C@H](O)[C@H](O)[C@H]1O
- H2O2 (MNXM732620; chebi:16240), H2O2, charge 0, SMILES [H]OO[H]
- methyl alpha-D-galactoside (MNXM61740; chebi:55507), C7H14O6, charge 0, SMILES CO[C@H]1O[C@H](CO)[C@H](O)[C@H](O)[C@H]1O
- O2 (MNXM735438; chebi:15379), O2, charge 0, SMILES O=O

The same reaction in each source database:
- SABIO-RK: O2 + Methyl alpha-D-galactopyranoside = H2O2 + Methyl alpha-D-galacto-hexodialdopyranoside

Names: galactose oxidase
EC numbers: 1.1.3.9 (galactose oxidase)
Source identifiers: SABIO-RK 13149
MetaNetX MNXR131789
